Pathway: protein lipoylation via endogenous pathway
Organism: Arabidopsis thaliana (Mouse-ear cress)

Class: Protein modification

Sub-pathway: protein N(6)-(lipoyl)lysine from octanoyl-[acyl-carrier-protein]
Step 1 of 2: Octanoyltransferase LIP2, mitochondrial, gene LIP2 (At1g04640), UniProt Q9SXP7, EC 2.3.1.181
  octanoyl-[ACP] + L-lysyl-[protein] = N(6)-octanoyl-L-lysyl-[protein] + holo-[ACP] + H(+) [RHEA:17665] PMID:11427685
  Location: Mitochondrion
  Evidence for the pathway: by sequence model
Step 1 of 2: Octanoyltransferase LIP2p, chloroplastic, gene LIP2P (At4g31050), UniProt Q948J9, EC 2.3.1.181
  octanoyl-[ACP] + L-lysyl-[protein] = N(6)-octanoyl-L-lysyl-[protein] + holo-[ACP] + H(+) [RHEA:17665] PMID:11602263
  Location: Plastid, chloroplast
  Evidence for the pathway: by sequence model
Step 1 of 2: Octanoyltransferase LIP2p2, chloroplastic, gene LIP2P2 (At1g47578), UniProt P0C7R2, EC 2.3.1.181
  octanoyl-[ACP] + L-lysyl-[protein] = N(6)-octanoyl-L-lysyl-[protein] + holo-[ACP] + H(+) [RHEA:17665] PMID:23581459
  Location: Plastid, chloroplast
  Evidence for the pathway: by sequence model
Step 2 of 2: Lipoyl synthase, mitochondrial, gene LIP1 (At2g20860), UniProt Q9ZWT1, EC 2.8.1.8
  [[Fe-S] cluster scaffold protein carrying a second [4Fe-4S](2+) cluster] + N(6)-octanoyl-L-lysyl-[protein] + 2 oxidized [2Fe-2S]-[ferredoxin] + 2 S-adenosyl-L-methionine + 4 H(+) = [[Fe-S] cluster scaffold protein] + N(6)-[(R)-dihydrolipoyl]-L-lysyl-[protein] + 4 Fe(3+) + 2 hydrogen sulfide + 2 5'-deoxyadenosine + 2 L-methionine + 2 reduced [2Fe-2S]-[ferredoxin] [RHEA:16585] PMID:24872381, PMID:9808738
  Cofactors: [4Fe-4S] cluster
  Location: Mitochondrion
  Function: Catalyzes the radical-mediated insertion of two sulfur atoms into the C-6 and C-8 positions of the octanoyl moiety bound to the lipoyl domains of lipoate-dependent enzymes, thereby converting the octanoylated domains into lipoylated derivatives (By similarity) (PubMed:24872381, PubMed:9808738). Together with LIP2 is essential for mitochondrial protein lipoylation during seed development. Required for the lipoylation of mitochondrial pyruvate dehydrogenase component E2 proteins in leaves and roots (PubMed:24872381).
  Evidence for the pathway: by sequence model
Step 2 of 2: Lipoyl synthase, chloroplastic, gene LIP1P (At5g08415), UniProt Q8LEE8, EC 2.8.1.8
  [[Fe-S] cluster scaffold protein carrying a second [4Fe-4S](2+) cluster] + N(6)-octanoyl-L-lysyl-[protein] + 2 oxidized [2Fe-2S]-[ferredoxin] + 2 S-adenosyl-L-methionine + 4 H(+) = [[Fe-S] cluster scaffold protein] + N(6)-[(R)-dihydrolipoyl]-L-lysyl-[protein] + 4 Fe(3+) + 2 hydrogen sulfide + 2 5'-deoxyadenosine + 2 L-methionine + 2 reduced [2Fe-2S]-[ferredoxin] [RHEA:16585] PMID:12062419
  Cofactors: [4Fe-4S] cluster
  Location: Plastid, chloroplast
  Evidence for the pathway: by sequence model
